Complex: PP1c-Gbeta1 complex
Species: Homo sapiens
Database: CORUM
Description: Interaction of Gbeta1 with the catalytic subunit of protein phosphatase 1 was identified in unstimulated platelets, but decreased following platelet stimulation with GPCR agonist thrombin or ADP.
Synonyms: GNB1-PPP1CA-PPP1CB-PPP1CC complex
Functions: regulation of G protein-coupled receptor signaling pathway; platelet aggregation
Cell line: HEK293 cells; unstimulated human platelets
Purification: coimmunoprecipitation; pull down
Reference: PMID 28615442

Subunits (4):
- PPP1CB (protein phosphatase 1 catalytic subunit beta): Serine/threonine-protein phosphatase PP1-beta catalytic subunit
- PPP1CC (protein phosphatase 1 catalytic subunit gamma): Serine/threonine-protein phosphatase PP1-gamma catalytic subunit
- GNB1 (G protein subunit beta 1): Guanine nucleotide-binding protein G(I)/G(S)/G(T) subunit beta-1
- PPP1CA (protein phosphatase 1 catalytic subunit alpha): Serine/threonine-protein phosphatase PP1-alpha catalytic subunit
